ETHYLENE_BIOSYNTHESIS_FROM_METHIONINE
Arabidopsis thaliana, PlantGSEA

ethylene biosynthesis from methionine

Collection: other

Genes (17):
- AT1G12010 (2-oxoglutarate (2OG) and Fe(II)-dependent oxygenase superfamily protein)
- SAM1 (S-adenosylmethionine synthetase 1)
- ACS11 (1-aminocyclopropane-1-carboxylate synthase 11)
- ACS4 (1-aminocyclopropane-1-carboxylate synthase 4)
- ACS8 (1-amino-cyclopropane-1-carboxylate synthase 8)
- ACS6 (1-aminocyclopropane-1-carboxylic acid (acc) synthase 6)
- ACS2 (1-amino-cyclopropane-1-carboxylate synthase 2)
- EFE (ethylene-forming enzyme)
- ACS7 (1-amino-cyclopropane-1-carboxylate synthase 7)
- AT1G77330 (2-oxoglutarate (2OG) and Fe(II)-dependent oxygenase superfamily protein)
- ACS5 (ACC synthase 5)
- ACO2
- ACS9 (1-aminocyclopropane-1-carboxylate synthase 9)
- SAM-2 (S-adenosylmethionine synthetase 2)
- MTO3 (S-adenosylmethionine synthetase family protein)
- MAT3 (methionine adenosyltransferase 3)
- ACO1 (aconitase 1)
